2,2'-dihydroxy-6,6'-dinaphthyldisulfide
Xenopus laevis, Comparative Toxicogenomics Database, MeSH C018923

Interactions in context:
- 2,2'-dihydroxy-6,6'-dinaphthyldisulfide binds to and affects the activity of AR.L protein (PMID 33049310)
- 2,2'-dihydroxy-6,6'-dinaphthyldisulfide binds to and results in increased activity of ESR2.L protein (PMID 33049310)
- 2,2'-dihydroxy-6,6'-dinaphthyldisulfide binds to and results in increased activity of THRA.L protein (PMID 33049310)
